Organism: Homo sapiens
Source: HGNC, mainclass

Members (11):
MBD4, MPG, MUTYH, NEIL1, NEIL2, NEIL3, NTHL1, OGG1, SMUG1, TDG, UNG

Category: DNA glycosylases